Compound: Lunacridine
KEGG compound C10710

## Properties
* Formula: C17H23NO4
* Exact mass: 305.1627
* Mol weight: 305.37

## Classification
* Phytochemical compounds > Alkaloids > Alkaloids derived from tryptophan and anthranilic acid > Quinoline alkaloids

## Cross-references
* CAS: 83-58-9
* PubChem: 12893
* ChEBI: 6563
* KNApSAcK: C00002180
* NIKKAJI: J8.615K
